MNXR131577: reaction in the MetaNetX namespace

Reaction: NADH + lawsone = Leucolawsone + NAD(+)
Not balanced or not checked.
EC numbers: 1

The same reaction in each source database:
- SABIO-RK 12899: NADH + H+ + Lawsone = NAD+ + Leucolawsone
